Curated chemical-gene interactions, Comparative Toxicogenomics Database
Organism: Canis lupus familiaris

Interactions in context:
- ABCB1 protein affects the susceptibility to the compound (PMID 24975508)
- ABCB1 protein results in increased export of the compound (PMID 28093773)
- valspodar inhibits the reaction [ABCB1 protein affects the susceptibility to the compound] (PMID 24975508)
- ABCC1 protein results in decreased susceptibility to the compound (PMID 12516967)

Compound: Vincristine (MeSH D014750)
